Organism: Bos taurus (Bovine)

Member: Dolichyl pyrophosphate Glc1Man9GlcNAc2 alpha-1,3-glucosyltransferase, gene ALG8, UniProt Q0P5D9, EC 2.4.1.265
  an alpha-D-Glc-(1->3)-alpha-D-Man-(1->2)-alpha-D-Man-(1->2)-alpha-D-Man-(1->3)-[alpha-D-Man-(1->2)-alpha-D-Man-(1->3)-[alpha-D-Man-(1->2)-alpha-D-Man-(1->6)]-alpha-D-Man-(1->6)]-beta-D-Man-(1->4)-beta-D-GlcNAc-(1->4)-alpha-D-GlcNAc-diphospho-di-trans,poly-cis-dolichol + a di-trans,poly-cis-dolichyl beta-D-glucosyl phosphate => an alpha-D-Glc-(1->3)-alpha-D-Glc-(1->3)-alpha-D-Man-(1->2)-alpha-D-Man-(1->2)-alpha-D-Man-(1->3)-[alpha-D-Man-(1->2)-alpha-D-Man-(1->3)-[alpha-D-Man-(1->2)-alpha-D-Man-(1->6)]-alpha-D-Man-(1->6)]-beta-D-Man-(1->4)-beta-D-GlcNAc-(1->4)-alpha-D-GlcNAc-diphospho-di-trans,poly-cis-dolichol + a di-trans,poly-cis-dolichyl phosphate + H(+) [RHEA:31307]
  Location: Endoplasmic reticulum membrane; Multi-pass membrane protein
  Evidence for the pathway: by similarity
Member: Beta-1,4-galactosyltransferase 1, gene B4GALT1, UniProt P08037, EC 2.4.1.-, 2.4.1.38, 2.4.1.22, 2.4.1.90, 2.4.1.275
  D-glucose + UDP-alpha-D-galactose => lactose + UDP + H(+) [RHEA:12404] PMID:12927542, PMID:9405390
  an N-acetyl-beta-D-glucosaminyl derivative + UDP-alpha-D-galactose => a beta-D-galactosyl-(1->4)-N-acetyl-beta-D-glucosaminyl derivative + UDP + H(+) [RHEA:22932] PMID:9405390
  N-acetyl-D-glucosamine + UDP-alpha-D-galactose => beta-D-galactosyl-(1->4)-N-acetyl-D-glucosamine + UDP + H(+) [RHEA:17745] PMID:9405390
  a beta-D-GlcNAc-(1->3)-beta-D-Gal-(1->4)-beta-D-Glc-(1<->1)-Cer(d18:1(4E)) + UDP-alpha-D-galactose => a neolactoside nLc4Cer(d18:1(4E)) + UDP + H(+) [RHEA:31499] PMID:9405390
  a beta-D-glucosylceramide + UDP-alpha-D-galactose => a beta-D-galactosyl-(1->4)-beta-D-glucosyl-(1<->1)-ceramide + UDP + H(+) [RHEA:62552] PMID:9405390
  a neolactoside IV(3)-beta-GlcNAc-nLc4Cer + UDP-alpha-D-galactose => a neolactoside nLc6Cer + UDP + H(+) [RHEA:62548] PMID:9405390
  an N(4)-{beta-D-GlcNAc-(1->2)-alpha-D-Man-(1->3)-[beta-D-GlcNAc-(1->4)]-[beta-D-Gal-(1->4)-beta-D-GlcNAc-(1->2)-alpha-D-Man-(1->6)]-beta-D-Man-(1->4)-beta-D-GlcNAc-(1->4)-[alpha-L-Fuc-(1->6)]-beta-D-GlcNAc}-L-asparaginyl-[protein] + UDP-alpha-D-galactose => an N(4)-{beta-D-Gal-(1->4)-beta-D-GlcNAc-(1->2)-alpha-D-Man-(1->3)-[beta-D-GlcNAc-(1->4)]-[beta-D-Gal-(1->4)-beta-D-GlcNAc-(1->2)-alpha-D-Man-(1->6)]-beta-D-Man-(1->4)-beta-D-GlcNAc-(1->4)-[alpha-L-Fuc-(1->6)]-beta-D-GlcNAc}-L-asparaginyl-[protein] + UDP + H(+) [RHEA:83935]
  an N(4)-{beta-D-GlcNAc-(1->2)-alpha-D-Man-(1->3)-[beta-D-Gal-(1->4)-beta-D-GlcNAc-(1->2)-alpha-D-Man-(1->6)]-beta-D-Man-(1->4)-beta-D-GlcNAc-(1->4)-[alpha-L-Fuc-(1->6)]-beta-D-GlcNAc}-L-asparaginyl-[protein] + UDP-alpha-D-galactose => an N(4)-{beta-D-Gal-(1->4)-beta-D-GlcNAc-(1->2)-alpha-D-Man-(1->3)-[beta-D-Gal-(1->4)-beta-D-GlcNAc-(1->2)-alpha-D-Man-(1->6)]-beta-D-Man-(1->4)-beta-D-GlcNAc-(1->4)-[alpha-L-Fuc-(1->6)]-beta-D-GlcNAc}-L-asparaginyl-[protein] + UDP + H(+) [RHEA:83939]
  an N(4)-{beta-D-GlcNAc-(1->2)-alpha-D-Man-(1->3)-[beta-D-GlcNAc-(1->4)]-[beta-D-GlcNAc-(1->2)-alpha-D-Man-(1->6)]-beta-D-Man-(1->4)-beta-D-GlcNAc-(1->4)-[alpha-L-Fuc-(1->6)]-beta-D-GlcNAc}-L-asparaginyl-[protein] + UDP-alpha-D-galactose => an N(4)-{beta-D-Gal-(1->4)-beta-D-GlcNAc-(1->2)-alpha-D-Man-(1->3)-[beta-D-GlcNAc-(1->4)]-[beta-D-GlcNAc-(1->2)-alpha-D-Man-(1->6)]-beta-D-Man-(1->4)-beta-D-GlcNAc-(1->4)-[alpha-L-Fuc-(1->6)]-beta-D-GlcNAc}-L-asparaginyl-[protein] + UDP + H(+) [RHEA:83955]
  an N(4)-{beta-D-GlcNAc-(1->2)-alpha-D-Man-(1->3)-[beta-D-GlcNAc-(1->2)-alpha-D-Man-(1->6)]-beta-D-Man-(1->4)-beta-D-GlcNAc-(1->4)-[alpha-L-Fuc-(1->6)]-beta-D-GlcNAc}-L-asparaginyl-[protein] + UDP-alpha-D-galactose => an N(4)-{beta-D-Gal-(1->4)-beta-D-GlcNAc-(1->2)-alpha-D-Man-(1->3)-[beta-D-GlcNAc-(1->2)-alpha-D-Man-(1->6)]-beta-D-Man-(1->4)-beta-D-GlcNAc-(1->4)-[alpha-L-Fuc-(1->6)]-beta-D-GlcNAc}-L-asparaginyl-[protein] + UDP + H(+) [RHEA:83959]
  an N(4)-{beta-D-GlcNAc-(1->2)-alpha-D-Man-(1->3)-[beta-D-GlcNAc-(1->2)-alpha-D-Man-(1->6)]-beta-D-Man-(1->4)-beta-D-GlcNAc-(1->4)-[alpha-L-Fuc-(1->6)]-beta-D-GlcNAc}-L-asparaginyl-[protein] + UDP-alpha-D-galactose => an N(4)-{beta-D-GlcNAc-(1->2)-alpha-D-Man-(1->3)-[beta-D-Gal-(1->4)-beta-D-GlcNAc-(1->2)-alpha-D-Man-(1->6)]-beta-D-Man-(1->4)-beta-D-GlcNAc-(1->4)-[alpha-L-Fuc-(1->6)]-beta-D-GlcNAc}-L-asparaginyl-[protein] + UDP + H(+) [RHEA:83963]
  N(4)-{beta-D-GlcNAc-(1->2)-alpha-D-Man-(1->3)-[beta-D-GlcNAc-(1->2)-alpha-D-Man-(1->6)]-beta-D-Man-(1->4)-beta-D-GlcNAc-(1->4)-beta-D-GlcNAc}-L-asparaginyl-[protein] + UDP-alpha-D-galactose => an N(4)-{beta-D-Gal-(1->4)-beta-D-GlcNAc-(1->2)-alpha-D-Man-(1->3)-[beta-D-GlcNAc-(1->2)-alpha-D-Man-(1->6)]-beta-D-Man-(1->4)-beta-D-GlcNAc-(1->4)-beta-D-GlcNAc}-L-asparaginyl-[protein] + UDP + H(+) [RHEA:83975]
  an N(4)-{beta-D-GlcNAc-(1->2)-alpha-D-Man-(1->3)-[alpha-Neu5Ac-(2->6)-beta-D-Gal-(1->4)-beta-D-GlcNAc-(1->2)-alpha-D-Man-(1->6)]-beta-D-Man-(1->4)-beta-D-GlcNAc-(1->4)-[alpha-L-Fuc-(1->6)]-beta-D-GlcNAc}-L-asparaginyl-[protein] + UDP-alpha-D-galactose => an N(4)-{beta-D-Gal-(1->4)-beta-D-GlcNAc-(1->2)-alpha-D-Man-(1->3)-[alpha-Neu5Ac-(2->6)-beta-D-Gal-(1->4)-beta-D-GlcNAc-(1->2)-alpha-D-Man-(1->6)]-beta-D-Man-(1->4)-beta-D-GlcNAc-(1->4)-[alpha-L-Fuc-(1->6)]-beta-D-GlcNAc}-L-asparaginyl-[protein] + UDP + H(+) [RHEA:85259]
  an N(4)-{beta-D-GlcNAc-(1->2)-alpha-D-Man-(1->3)-[alpha-Neu5Ac-(2->3)-beta-D-Gal-(1->4)-beta-D-GlcNAc-(1->2)-alpha-D-Man-(1->6)]-beta-D-Man-(1->4)-beta-D-GlcNAc-(1->4)-[alpha-L-Fuc-(1->6)]-beta-D-GlcNAc}-L-asparaginyl-[protein] + UDP-alpha-D-galactose => an N(4)-{beta-D-Gal-(1->4)-beta-D-GlcNAc-(1->2)-alpha-D-Man-(1->3)-[alpha-Neu5Ac-(2->3)-beta-D-Gal-(1->4)-beta-D-GlcNAc-(1->2)-alpha-D-Man-(1->6)]-beta-D-Man-(1->4)-beta-D-GlcNAc-(1->4)-[alpha-L-Fuc-(1->6)]-beta-D-GlcNAc}-L-asparaginyl-[protein] + UDP + H(+) [RHEA:85291]
  an N(4)-{alpha-Neu5Ac-(2->3)-beta-D-Gal-(1->4)-beta-D-GlcNAc-(1->2)-alpha-D-Man-(1->3)-[beta-D-GlcNAc-(1->2)-alpha-D-Man-(1->6)]-beta-D-Man-(1->4)-beta-D-GlcNAc-(1->4)-[alpha-L-Fuc-(1->6)]-beta-D-GlcNAc}-L-asparaginyl-[protein] + UDP-alpha-D-galactose => an N(4)-{alpha-Neu5Ac-(2->3)-beta-D-Gal-(1->4)-beta-D-GlcNAc-(1->2)-alpha-D-Man-(1->3)-[beta-D-Gal-(1->4)-beta-D-GlcNAc-(1->2)-alpha-D-Man-(1->6)]-beta-D-Man-(1->4)-beta-D-GlcNAc-(1->4)-[alpha-L-Fuc-(1->6)]-beta-D-GlcNAc}-L-asparaginyl-[protein] + UDP + H(+) [RHEA:85271]
  an N(4)-{beta-D-GlcNAc-(1->2)-alpha-D-Man-(1->3)-[beta-D-GlcNAc-(1->4)]-[alpha-Neu5Ac-(2->6)-beta-D-Gal-(1->4)-beta-D-GlcNAc-(1->2)-alpha-D-Man-(1->6)]-beta-D-Man-(1->4)-beta-D-GlcNAc-(1->4)-[alpha-L-Fuc-(1->6)]-beta-D-GlcNAc}-L-asparaginyl-[protein] + UDP-alpha-D-galactose => an N(4)-{beta-D-Gal-(1->4)-beta-D-GlcNAc-(1->2)-alpha-D-Man-(1->3)-[beta-D-GlcNAc-(1->4)]-[alpha-Neu5Ac-(2->6)-beta-D-Gal-(1->4)-beta-D-GlcNAc-(1->2)-alpha-D-Man-(1->6)]-beta-D-Man-(1->4)-beta-D-GlcNAc-(1->4)-[alpha-L-Fuc-(1->6)]-beta-D-GlcNAc}-L-asparaginyl-[protein] + UDP + H(+) [RHEA:85399]
  an N(4)-{beta-D-GlcNAc-(1->2)-alpha-D-Man-(1->3)-[beta-D-GlcNAc-(1->4)]-[alpha-Neu5Ac-(2->3)-beta-D-Gal-(1->4)-beta-D-GlcNAc-(1->2)-alpha-D-Man-(1->6)]-beta-D-Man-(1->4)-beta-D-GlcNAc-(1->4)-[alpha-L-Fuc-(1->6)]-beta-D-GlcNAc}-L-asparaginyl-[protein] + UDP-alpha-D-galactose => an N(4)-{beta-D-Gal-(1->4)-beta-D-GlcNAc-(1->2)-alpha-D-Man-(1->3)-[beta-D-GlcNAc-(1->4)]-[alpha-Neu5Ac-(2->3)-beta-D-Gal-(1->4)-beta-D-GlcNAc-(1->2)-alpha-D-Man-(1->6)]-beta-D-Man-(1->4)-beta-D-GlcNAc-(1->4)-[alpha-L-Fuc-(1->6)]-beta-D-GlcNAc}-L-asparaginyl-[protein] + UDP + H(+) [RHEA:85387]
  an N(4)-{alpha-Neu5Ac-(2->3)-beta-D-Gal-(1->4)-beta-D-GlcNAc-(1->2)-alpha-D-Man-(1->3)-[beta-D-GlcNAc-(1->4)]-[beta-D-GlcNAc-(1->2)-alpha-D-Man-(1->6)]-beta-D-Man-(1->4)-beta-D-GlcNAc-(1->4)-[alpha-L-Fuc-(1->6)]-beta-D-GlcNAc}-L-asparaginyl-[protein] + UDP-alpha-D-galactose => an N(4)-{alpha-Neu5Ac-(2->3)-beta-D-Gal-(1->4)-beta-D-GlcNAc-(1->2)-alpha-D-Man-(1->3)-[beta-D-GlcNAc-(1->4)]-[beta-D-Gal-(1->4)-beta-D-GlcNAc-(1->2)-alpha-D-Man-(1->6)]-beta-D-Man-(1->4)-beta-D-GlcNAc-(1->4)-[alpha-L-Fuc-(1->6)]-beta-D-GlcNAc}-L-asparaginyl-[protein] + UDP + H(+) [RHEA:85391]
  N(4)-{beta-D-GlcNAc-(1->2)-alpha-D-Man-(1->3)-[alpha-D-Man-(1->3)-[alpha-D-Man-(1->6)]-alpha-D-Man-(1->6)]-beta-D-Man-(1->4)-beta-D-GlcNAc-(1->4)-beta-D-GlcNAc}-L-asparaginyl-[protein] + UDP-alpha-D-galactose => N(4)-{beta-D-Gal-(1->4)-beta-D-GlcNAc-(1->2)-alpha-D-Man-(1->3)-[alpha-D-Man-(1->3)-[alpha-D-Man-(1->6)]-alpha-D-Man-(1->6)]-beta-D-Man-(1->4)-beta-D-GlcNAc-(1->4)-beta-D-GlcNAc}-L-asparaginyl-[protein] + UDP + H(+) [RHEA:84127]
  an N(4)-{beta-D-GlcNAc-(1->2)-alpha-D-Man-(1->3)-[beta-D-GlcNAc-(1->4)]-[alpha-Neu5Ac-(2->3)-beta-D-Gal-(1->4)-beta-D-GlcNAc-(1->2)-alpha-D-Man-(1->6)]-beta-D-Man-(1->4)-beta-D-GlcNAc-(1->4)-beta-D-GlcNAc}-L-asparaginyl-[protein] + UDP-alpha-D-galactose => an N(4)-{beta-D-Gal-(1->4)-beta-D-GlcNAc-(1->2)-alpha-D-Man-(1->3)-[beta-D-GlcNAc-(1->4)]-[alpha-Neu5Ac-(2->3)-beta-D-Gal-(1->4)-beta-D-GlcNAc-(1->2)-alpha-D-Man-(1->6)]-beta-D-Man-(1->4)-beta-D-GlcNAc-(1->4)-beta-D-GlcNAc}-L-asparaginyl-[protein] + UDP + H(+) [RHEA:85227] PMID:35872821
  an N(4)-{beta-D-GlcNAc-(1->2)-alpha-D-Man-(1->3)-[beta-D-GlcNAc-(1->4)]-[alpha-Neu5Ac-(2->6)-beta-D-Gal-(1->4)-beta-D-GlcNAc-(1->2)-alpha-D-Man-(1->6)]-beta-D-Man-(1->4)-beta-D-GlcNAc-(1->4)-beta-D-GlcNAc}-L-asparaginyl-[protein] + UDP-alpha-D-galactose => an N(4)-{beta-D-Gal-(1->4)-beta-D-GlcNAc-(1->2)-alpha-D-Man-(1->3)-[beta-D-GlcNAc-(1->4)]-[alpha-Neu5Ac-(2->6)-beta-D-Gal-(1->4)-beta-D-GlcNAc-(1->2)-alpha-D-Man-(1->6)]-beta-D-Man-(1->4)-beta-D-GlcNAc-(1->4)-beta-D-GlcNAc}-L-asparaginyl-[protein] + UDP + H(+) [RHEA:85155] PMID:35872821
  an N(4)-{alpha-Neu5Ac-(2->6)-beta-D-Gal-(1->4)-beta-D-GlcNAc-(1->2)-alpha-D-Man-(1->3)-[beta-D-GlcNAc-(1->4)]-[beta-D-GlcNAc-(1->2)-alpha-D-Man-(1->6)]-beta-D-Man-(1->4)-beta-D-GlcNAc-(1->4)-beta-D-GlcNAc}-L-asparaginyl-[protein] + UDP-alpha-D-galactose => an N(4)-{alpha-Neu5Ac-(2->6)-beta-D-Gal-(1->4)-beta-D-GlcNAc-(1->2)-alpha-D-Man-(1->3)-[beta-D-GlcNAc-(1->4)]-[beta-D-Gal-(1->4)-beta-D-GlcNAc-(1->2)-alpha-D-Man-(1->6)]-beta-D-Man-(1->4)-beta-D-GlcNAc-(1->4)-beta-D-GlcNAc}-L-asparaginyl-[protein] + UDP + H(+) [RHEA:85151] PMID:35872821
  an N(4)-{beta-D-Gal-(1->4)-beta-D-GlcNAc-(1->2)-alpha-D-Man-(1->3)-[beta-D-GlcNAc-(1->4)]-[beta-D-GlcNAc-(1->2)-alpha-D-Man-(1->6)]-beta-D-Man-(1->4)-beta-D-GlcNAc-(1->4)-beta-D-GlcNAc}-L-asparaginyl-[protein] + UDP-alpha-D-galactose => an N(4)-{beta-D-Gal-(1->4)-beta-D-GlcNAc-(1->2)-alpha-D-Man-(1->3)-[beta-D-GlcNAc-(1->4)]-[beta-D-Gal-(1->4)-beta-D-GlcNAc-(1->2)-alpha-D-Man-(1->6)]-beta-D-Man-(1->4)-beta-D-GlcNAc-(1->4)-beta-D-GlcNAc}-L-asparaginyl-[protein] + UDP + H(+) [RHEA:85471] PMID:35872821
  an N(4)-{alpha-Neu5Ac-(2->3)-beta-D-Gal-(1->4)-beta-D-GlcNAc-(1->2)-alpha-D-Man-(1->3)-[beta-D-GlcNAc-(1->4)]-[beta-D-GlcNAc-(1->2)-alpha-D-Man-(1->6)]-beta-D-Man-(1->4)-beta-D-GlcNAc-(1->4)-beta-D-GlcNAc}-L-asparaginyl-[protein] + UDP-alpha-D-galactose => an N(4)-{alpha-Neu5Ac-(2->3)-beta-D-Gal-(1->4)-beta-D-GlcNAc-(1->2)-alpha-D-Man-(1->3)-[beta-D-GlcNAc-(1->4)]-[beta-D-Gal-(1->4)-beta-D-GlcNAc-(1->2)-alpha-D-Man-(1->6)]-beta-D-Man-(1->4)-beta-D-GlcNAc-(1->4)-beta-D-GlcNAc}-L-asparaginyl-[protein] + UDP + H(+) [RHEA:85223] PMID:35872821
  an N(4)-{beta-D-GlcNAc-(1->2)-alpha-D-Man-(1->3)-[alpha-D-Man-(1->6)]-beta-D-Man-(1->4)-beta-D-GlcNAc-(1->4)-beta-D-GlcNAc}-L-asparaginyl-[protein] + UDP-alpha-D-galactose => an N(4)-{beta-D-Gal-(1->4)-beta-D-GlcNAc-(1->2)-alpha-D-Man-(1->3)-[alpha-D-Man-(1->6)]-beta-D-Man-(1->4)-beta-D-GlcNAc-(1->4)-beta-D-GlcNAc}-L-asparaginyl-[protein] + UDP + H(+) [RHEA:84131]
  N(4)-{beta-D-GlcNAc-(1->2)-alpha-D-Man-(1->3)-[beta-D-GlcNAc-(1->2)-alpha-D-Man-(1->6)]-beta-D-Man-(1->4)-beta-D-GlcNAc-(1->4)-beta-D-GlcNAc}-L-asparaginyl-[protein] + UDP-alpha-D-galactose => an N(4)-{beta-D-GlcNAc-(1->2)-alpha-D-Man-(1->3)-[beta-D-Gal-(1->4)-beta-D-GlcNAc-(1->2)-alpha-D-Man-(1->6)]-beta-D-Man-(1->4)-beta-D-GlcNAc-(1->4)-beta-D-GlcNAc}-L-asparaginyl-[protein] + UDP + H(+) [RHEA:83979]
  an N(4)-{beta-D-GlcNAc-(1->2)-alpha-D-Man-(1->3)-[beta-D-Gal-(1->4)-beta-D-GlcNAc-(1->2)-alpha-D-Man-(1->6)]-beta-D-Man-(1->4)-beta-D-GlcNAc-(1->4)-beta-D-GlcNAc}-L-asparaginyl-[protein] + UDP-alpha-D-galactose => an N(4)-{beta-D-Gal-(1->4)-beta-D-GlcNAc-(1->2)-alpha-D-Man-(1->3)-[beta-D-Gal-(1->4)-beta-D-GlcNAc-(1->2)-alpha-D-Man-(1->6)]-beta-D-Man-(1->4)-beta-D-GlcNAc-(1->4)-beta-D-GlcNAc}-L-asparaginyl-[protein] + UDP + H(+) [RHEA:83983]
  Cofactors: Mn(2+)
  Location: Golgi apparatus, Golgi stack membrane; Single-pass type II membrane protein. [Isoform Long]: Golgi apparatus, Golgi stack membrane; Single-pass type II membrane protein. Cell membrane; Single-pass type II membrane protein. Cell surface. Cell projection, filopodium. [Isoform Short]: Golgi apparatus, Golgi stack membrane; Single-pass type II membrane protein. [Processed beta-1,4-galactosyltransferase 1]: Secreted
  Function: Galactosyltransferase acting in the Golgi stacks. Catalyzes the transfer of galactose (Gal) from UDP-alpha-D-galactose in beta(1->4) linkage to the non-reducing terminal N-acetylglucosamine (GlcNAc) moieties of glycolipids and complex-type N-linked glycans (By similarity) (PubMed:9405390). Adds one Gal residue to both GlcNAc beta(1->2)-linked to the alpha(1->3) and alpha(1->6) mannose antennae of complex-type N-glycans, enabling the formation of mono- and di-galactosylated glycoforms (By similarity). Galactosylates complex-type N-glycans attached on the fragment crystallizable (Fc) of immunoglobulin-gamma isotypes (IgGs), a prerequisite for antibody glycan sialylation and related anti-inflammatory effector functions. Can also transfer a Gal residue to free GlcNAc to form N-acetyllactosamine (By similarity). With LALBA/alpha-lactalbumin forms the lactose synthase complex responsible for production of large amounts of lactose in the lactating mammary gland. Interaction with LALBA alters the sugar substrate specificity of the catalytic domain, enabling high affinity binding of glucose and its transformation to lactose (By similarity) (PubMed:12927542).
  Function: [Isoform Long]: The cell surface form functions as a recognition molecule during a variety of cell to cell and cell to matrix interactions, like those occurring during development and egg fertilization, by binding to specific oligosaccharide ligands on opposing cells or in the extracellular matrix. Acts as a sperm receptor for ZP3 O-linked glycans on the zona pellucida leading to activation of G protein signaling and acrosome reaction.
  Function: [Processed beta-1,4-galactosyltransferase 1]: The secreted form is proficient in galactosyltransferase activity and could be involved in glycan remodeling in biological fluids.
  Evidence for the pathway: experimental (PMID:9405390)
Member: Beta-1,4-galactosyltransferase 3, gene B4GALT3, UniProt Q5EA87, EC 2.4.1.-, 2.4.1.38, 2.4.1.90, 2.4.1.275
  an N-acetyl-beta-D-glucosaminyl derivative + UDP-alpha-D-galactose => a beta-D-galactosyl-(1->4)-N-acetyl-beta-D-glucosaminyl derivative + UDP + H(+) [RHEA:22932]
  N-acetyl-D-glucosamine + UDP-alpha-D-galactose => beta-D-galactosyl-(1->4)-N-acetyl-D-glucosamine + UDP + H(+) [RHEA:17745]
  a beta-D-GlcNAc-(1->3)-beta-D-Gal-(1->4)-beta-D-Glc-(1<->1)-Cer(d18:1(4E)) + UDP-alpha-D-galactose => a neolactoside nLc4Cer(d18:1(4E)) + UDP + H(+) [RHEA:31499]
  a beta-D-glucosylceramide + UDP-alpha-D-galactose => a beta-D-galactosyl-(1->4)-beta-D-glucosyl-(1<->1)-ceramide + UDP + H(+) [RHEA:62552]
  a neolactoside IV(3)-beta-GlcNAc-nLc4Cer + UDP-alpha-D-galactose => a neolactoside nLc6Cer + UDP + H(+) [RHEA:62548]
  Cofactors: Mn(2+)
  Location: Golgi apparatus, Golgi stack membrane; Single-pass type II membrane protein
  Function: Responsible for the synthesis of complex-type N-linked oligosaccharides in many glycoproteins as well as the carbohydrate moieties of glycolipids.
  Evidence for the pathway: by similarity
Member: Beta-1,4-glucuronyltransferase 1, gene B4GAT1, UniProt Q5EA01, EC 2.4.1.-
  3-O-[beta-D-Xyl-(1->4)-Rib-ol-P-Rib-ol-P-3-beta-D-GalNAc-(1->3)-beta-D-GlcNAc-(1->4)-(O-6-P-alpha-D-Man)]-Thr-[protein] + UDP-alpha-D-glucuronate = 3-O-[beta-D-GlcA-(1->3)-beta-D-Xyl-(1->4)-Rib-ol-P-Rib-ol-P-3-beta-D-GalNAc-(1->3)-beta-D-GlcNAc-(1->4)-(O-6-P-alpha-D-Man)]-Thr-[protein] + UDP + H(+) [RHEA:46860]
  Cofactors: Mn(2+)
  Location: Golgi apparatus membrane; Single-pass type II membrane protein
  Evidence for the pathway: by similarity
Member: Glycoprotein-N-acetylgalactosamine 3-beta-galactosyltransferase 1, gene C1GALT1, UniProt Q0VC84, EC 2.4.1.122
  an N-acetyl-alpha-D-galactosaminyl derivative + UDP-alpha-D-galactose = a beta-D-galactosyl-(1->3)-N-acetyl-alpha-D-galactosaminyl derivative + UDP + H(+) [RHEA:15621]
  a 3-O-[N-acetyl-alpha-D-galactosaminyl]-L-threonyl-[protein] + UDP-alpha-D-galactose => a 3-O-[beta-D-galactosyl-(1->3)-N-acetyl-alpha-D-galactosaminyl]-L-threonyl-[protein] + UDP + H(+) [RHEA:56196]
  a 3-O-[N-acetyl-alpha-D-galactosaminyl]-L-seryl-[protein] + UDP-alpha-D-galactose => a 3-O-[beta-D-galactosyl-(1->3)-N-acetyl-alpha-D-galactosaminyl]-L-seryl-[protein] + UDP + H(+) [RHEA:56200]
  Cofactors: Mn(2+)
  Location: Membrane; Single-pass type II membrane protein
  Evidence for the pathway: by similarity
Member: D-ribitol-5-phosphate cytidylyltransferase, gene CRPPA, UniProt E1BCH6, EC 2.7.7.40
  D-ribitol 5-phosphate + CTP + H(+) = CDP-L-ribitol + diphosphate [RHEA:12456]
  D-ribose 5-phosphate + CTP + H(+) = CDP-D-ribose + diphosphate [RHEA:53872]
  D-ribulose 5-phosphate + CTP + H(+) = CDP-D-ribulose + diphosphate [RHEA:53612]
  Location: Cytoplasm, cytosol
  Function: Cytidylyltransferase required for protein O-linked mannosylation (By similarity). Catalyzes the formation of CDP-ribitol nucleotide sugar from D-ribitol 5-phosphate (By similarity). CDP-ribitol is a substrate of FKTN during the biosynthesis of the phosphorylated O-mannosyl trisaccharide (N-acetylgalactosamine-beta-3-N-acetylglucosamine-beta-4-(phosphate-6-)mannose), a carbohydrate structure present in alpha-dystroglycan (DAG1), which is required for binding laminin G-like domain-containing extracellular proteins with high affinity (By similarity). Shows activity toward other pentose phosphate sugars and mediates formation of CDP-ribulose or CDP-ribose using CTP and ribulose-5-phosphate or ribose-5-phosphate, respectively. Not involved in dolichol production (By similarity).
  Evidence for the pathway: by similarity
Member: Dolichyl-diphosphooligosaccharide--protein glycosyltransferase subunit DAD1, gene DAD1, UniProt Q5E9C2
  Location: Endoplasmic reticulum membrane; Multi-pass membrane protein
  Function: Subunit of the oligosaccharyl transferase (OST) complex that catalyzes the initial transfer of a defined glycan (Glc(3)Man(9)GlcNAc(2) in eukaryotes) from the lipid carrier dolichol-pyrophosphate to an asparagine residue within an Asn-Xaa-Ser/Thr consensus motif in nascent polypeptide chains, the first step in protein N-glycosylation. N-glycosylation occurs cotranslationally and the complex associates with the Sec61 complex at the channel-forming translocon complex that mediates protein translocation across the endoplasmic reticulum (ER). All subunits are required for a maximal enzyme activity.
  Evidence for the pathway: by similarity
Member: Dolichyl-diphosphooligosaccharide--protein glycosyltransferase 48 kDa subunit, gene DDOST, UniProt A6QPY0
  Location: Endoplasmic reticulum membrane; Single-pass type I membrane protein
  Function: Subunit of the oligosaccharyl transferase (OST) complex that catalyzes the initial transfer of a defined glycan (Glc(3)Man(9)GlcNAc(2) in eukaryotes) from the lipid carrier dolichol-pyrophosphate to an asparagine residue within an Asn-Xaa-Ser/Thr consensus motif in nascent polypeptide chains, the first step in protein N-glycosylation (By similarity). N-glycosylation occurs cotranslationally and the complex associates with the Sec61 complex at the channel-forming translocon complex that mediates protein translocation across the endoplasmic reticulum (ER). All subunits are required for a maximal enzyme activity (By similarity). Required for the assembly of both SST3A- and SS3B-containing OST complexes (By similarity).
  Evidence for the pathway: by similarity
Member: Dolichol kinase, gene DOLK, UniProt Q58CR4, EC 2.7.1.108
  a di-trans,poly-cis-dolichol + CTP => a di-trans,poly-cis-dolichyl phosphate + CDP + H(+) [RHEA:13133]
  Location: Endoplasmic reticulum membrane; Multi-pass membrane protein
  Evidence for the pathway: by similarity
Member: UDP-N-acetylglucosamine--dolichyl-phosphate N-acetylglucosaminephosphotransferase, gene DPAGT1, UniProt Q5EA65, EC 2.7.8.15
  a di-trans,poly-cis-dolichyl phosphate + UDP-N-acetyl-alpha-D-glucosamine => an N-acetyl-alpha-D-glucosaminyl-diphospho-di-trans,poly-cis-dolichol + UMP [RHEA:13289] PMID:2846531
  Cofactors: Mg(2+)
  Regulation: Inhibited by natural nucleoside antibiotic tunicamycin, which acts as a structural analog and competitor of UDP-GlcNAc (PubMed:2846531). Activated by Man-P-Dol (PubMed:2846531). Activated by manganese (PubMed:2846531). Inhibited by diumycin (PubMed:2846531).
  Location: Endoplasmic reticulum membrane; Multi-pass membrane protein
  Function: UDP-N-acetylglucosamine--dolichyl-phosphate N-acetylglucosaminephosphotransferase that operates in the biosynthetic pathway of dolichol-linked oligosaccharides, the glycan precursors employed in protein asparagine (N)-glycosylation. The assembly of dolichol-linked oligosaccharides begins on the cytosolic side of the endoplasmic reticulum membrane and finishes in its lumen. The sequential addition of sugars to dolichol pyrophosphate produces dolichol-linked oligosaccharides containing fourteen sugars, including two GlcNAcs, nine mannoses and three glucoses. Once assembled, the oligosaccharide is transferred from the lipid to nascent proteins by oligosaccharyltransferases. Catalyzes the initial step of dolichol-linked oligosaccharide biosynthesis, transferring GlcNAc-1-P from cytosolic UDP-GlcNAc onto the carrier lipid dolichyl phosphate (P-dolichol), yielding GlcNAc-P-P-dolichol embedded in the cytoplasmic leaflet of the endoplasmic reticulum membrane.
  Evidence for the pathway: by similarity
Member: Dolichol-phosphate mannosyltransferase subunit 1, gene DPM1, UniProt Q1JQ93, EC 2.4.1.83
  a di-trans,poly-cis-dolichyl phosphate + GDP-alpha-D-mannose = a di-trans,poly-cis-dolichyl beta-D-mannosyl phosphate + GDP [RHEA:21184]
  Cofactors: Mg(2+), Mn(2+), Ca(2+)
  Location: Endoplasmic reticulum
  Evidence for the pathway: by similarity
Member: Dolichol phosphate-mannose biosynthesis regulatory protein, gene DPM2, UniProt Q2KIN1
  Location: Endoplasmic reticulum membrane; Multi-pass membrane protein
  Function: Regulates the biosynthesis of dolichol phosphate-mannose. Regulatory subunit of the dolichol-phosphate mannose (DPM) synthase complex; essential for the ER localization and stable expression of DPM1. Part of the glycosylphosphatidylinositol-N-acetylglucosaminyltransferase (GPI-GnT) complex that catalyzes the transfer of N-acetylglucosamine from UDP-N-acetylglucosamine to phosphatidylinositol and participates in the first step of GPI biosynthesis. May act by regulating the GPI-GNT complex.
  Evidence for the pathway: by similarity
Member: Dolichol-phosphate mannosyltransferase subunit 3, gene DPM3, UniProt Q3ZC71
  Location: Endoplasmic reticulum membrane; Multi-pass membrane protein
  Function: Stabilizer subunit of the dolichol-phosphate mannose (DPM) synthase complex; tethers catalytic subunit DPM1 to the endoplasmic reticulum.
Member: Ectonucleoside triphosphate diphosphohydrolase 5, gene ENTPD5, UniProt E1BPW0, EC 3.6.1.6
  a ribonucleoside 5'-diphosphate + H2O => a ribonucleoside 5'-phosphate + phosphate + H(+) [RHEA:36799]
  GDP + H2O => GMP + phosphate + H(+) [RHEA:22156]
  UDP + H2O => UMP + phosphate + H(+) [RHEA:64876]
  IDP + H2O => IMP + phosphate + H(+) [RHEA:35207]
  CDP + H2O => CMP + phosphate + H(+) [RHEA:64880]
  ADP + H2O => AMP + phosphate + H(+) [RHEA:61436]
  Cofactors: Ca(2+), Mg(2+)
  Location: Endoplasmic reticulum. Secreted
  Function: Hydrolyzes nucleoside diphosphates with a preference for GDP, IDP and UDP compared to ADP and CDP (By similarity). In the lumen of the endoplasmic reticulum, hydrolyzes UDP that acts as an end-product feedback inhibitor of the UDP-Glc:glycoprotein glucosyltransferases. UMP can be transported back by an UDP-sugar antiporter to the cytosol where it is consumed to regenerate UDP-glucose. Therefore, it positively regulates protein reglucosylation by clearing UDP from the ER lumen and by promoting the regeneration of UDP-glucose. Protein reglucosylation is essential to proper glycoprotein folding and quality control in the ER (By similarity).
  Evidence for the pathway: by similarity
Member: Exostosin-1, gene EXT1, UniProt A5D7I4, EC 2.4.1.225
  3-O-{alpha-D-GlcNAc-[(1->4)-beta-D-GlcA-(1->4)-alpha-D-GlcNAc](n)-(1->4)-beta-D-GlcA-(1->3)-beta-D-Gal-(1->3)-beta-D-Gal-(1->4)-beta-D-Xyl}-L-seryl-[protein] + UDP-alpha-D-glucuronate => 3-O-{[(1->4)-beta-D-GlcA-(1->4)-alpha-D-GlcNAc](n+1)-(1->4)-beta-D-GlcA-(1->3)-beta-D-Gal-(1->3)-beta-D-Gal-(1->4)-beta-D-Xyl}-L-seryl-[protein] + UDP + H(+) [RHEA:20908]
  Location: Golgi apparatus membrane; Single-pass type II membrane protein. Golgi apparatus, cis-Golgi network membrane; Single-pass type II membrane protein. Endoplasmic reticulum membrane; Single-pass type II membrane protein
  Evidence for the pathway: by similarity
Member: Exostosin-2, gene EXT2, UniProt O77783, EC 2.4.1.224
  3-O-{[(1->4)-beta-D-GlcA-(1->4)-alpha-D-GlcNAc](n)-(1->4)-beta-D-GlcA-(1->3)-beta-D-Gal-(1->3)-beta-D-Gal-(1->4)-beta-D-Xyl}-L-seryl-[protein] + UDP-N-acetyl-alpha-D-glucosamine => 3-O-{alpha-D-GlcNAc-[(1->4)-beta-D-GlcA-(1->4)-alpha-D-GlcNAc](n)-(1->4)-beta-D-GlcA-(1->3)-beta-D-Gal-(1->3)-beta-D-Gal-(1->4)-beta-D-Xyl}-L-seryl-[protein] + UDP + H(+) [RHEA:16213] PMID:10639137, PMID:9756849
  Cofactors: Mn(2+)
  Location: Golgi apparatus membrane; Single-pass type II membrane protein. Golgi apparatus, cis-Golgi network membrane; Single-pass type II membrane protein. Endoplasmic reticulum membrane; Single-pass type II membrane protein. Secreted
  Function: Glycosyltransferase forming with EXT1 the heterodimeric heparan sulfate polymerase which catalyzes the elongation of the heparan sulfate glycan backbone. Glycan backbone extension consists in the alternating transfer of (1->4)-beta-D-GlcA and (1->4)-alpha-D-GlcNAc residues from their respective UDP-sugar donors (PubMed:10639137, PubMed:9756849). Both EXT1 and EXT2 are required for the full activity of the polymerase since EXT1 bears the N-acetylglucosaminyl-proteoglycan 4-beta-glucuronosyltransferase activity within the complex while EXT2 carries the glucuronosyl-N-acetylglucosaminyl-proteoglycan 4-alpha-N-acetylglucosaminyltransferase activity (By similarity). Heparan sulfate proteoglycans are ubiquitous components of the extracellular matrix and play an important role in tissue homeostasis and signaling (By similarity).
  Evidence for the pathway: experimental (PMID:10639137, PMID:9756849)
Member: Galactoside alpha-(1,2)-fucosyltransferase 1, gene FUT1, UniProt F6Q1T7, EC 2.4.1.69, 2.4.1.344
  a ganglioside GM1 + GDP-beta-L-fucose => a ganglioside Fuc-GM1 + GDP + H(+) [RHEA:48292] PMID:10814703
  a beta-D-galactosyl-(1->4)-N-acetyl-beta-D-glucosaminyl derivative + GDP-beta-L-fucose = an alpha-L-Fuc-(1->2)-beta-D-Gal-(1->4)-beta-D-GlcNAc derivative + GDP + H(+) [RHEA:50668]
  a ganglioside GA1 + GDP-beta-L-fucose => a ganglioside Fuc-GA1 + GDP + H(+) [RHEA:48320]
  a beta-D-Gal-(1->3)-beta-D-GlcNAc-(1->3)-beta-D-Gal-(1->4)-beta-D-Glc-(1<->1')-Cer(d18:1(4E)) + GDP-beta-L-fucose => alpha-L-fucosyl-(1->2)- beta-D-galactosyl-(1->3)-N-acetyl-beta-D-glucosaminyl-(1->3)-beta-D-galactosyl-(1->4)-beta-D-glucosyl-(1<->1')-N-acylsphing-4-enine + GDP + H(+) [RHEA:32175]
  a neolactoside nLc4Cer(d18:1(4E)) + GDP-beta-L-fucose => a neolactoside IV(2)-alpha-Fuc-nLc4Cer(d18:1(4E)) + GDP + H(+) [RHEA:48304]
  beta-D-galactosyl-(1->3)-N-acetyl-D-galactosamine + GDP-beta-L-fucose => alpha-L-fucosyl-(1->2)-beta-D-galactosyl-(1->3)-N-acetyl-D-galactosamine + GDP + H(+) [RHEA:62964] PMID:10814703
  Location: Golgi apparatus, Golgi stack membrane; Single-pass type II membrane protein
  Evidence for the pathway: by similarity
Member: Galactoside alpha-(1,2)-fucosyltransferase 2, gene FUT2, UniProt Q28113, EC 2.4.1.69, 2.4.1.344
  a beta-D-galactosyl-(1->3)-N-acetyl-beta-D-glucosaminyl derivative + GDP-beta-L-fucose => an alpha-L-Fuc-(1->2)-beta-D-Gal-(1->3)-beta-D-GlcNAc derivative + GDP + H(+) [RHEA:50664]
  a beta-D-galactosyl-(1->4)-N-acetyl-beta-D-glucosaminyl derivative + GDP-beta-L-fucose => an alpha-L-Fuc-(1->2)-beta-D-Gal-(1->4)-beta-D-GlcNAc derivative + GDP + H(+) [RHEA:50668]
  a ganglioside GM1 + GDP-beta-L-fucose => a ganglioside Fuc-GM1 + GDP + H(+) [RHEA:48292] PMID:10814703
  a neolactoside nLc4Cer + GDP-beta-L-fucose => a neolactoside IV(2)-alpha-Fuc-nLc4Cer + GDP + H(+) [RHEA:48800]
  a neolactoside nLc4Cer(d18:1(4E)) + GDP-beta-L-fucose => a neolactoside IV(2)-alpha-Fuc-nLc4Cer(d18:1(4E)) + GDP + H(+) [RHEA:48304]
  a ganglioside GA1 + GDP-beta-L-fucose => a ganglioside Fuc-GA1 + GDP + H(+) [RHEA:48320]
  Lc4Cer + GDP-beta-L-fucose => alpha-L-fucosyl-(1->2)-beta-D-galactosyl-(1->3)-N-acetyl-beta-D-glucosaminyl-(1->3)-beta-D-galactosyl-(1->4)-beta-D-glucosyl-(1<->1')-ceramide + GDP + H(+) [RHEA:48792]
  a beta-D-Gal-(1->3)-beta-D-GlcNAc-(1->3)-beta-D-Gal-(1->4)-beta-D-Glc-(1<->1')-Cer(d18:1(4E)) + GDP-beta-L-fucose => alpha-L-fucosyl-(1->2)- beta-D-galactosyl-(1->3)-N-acetyl-beta-D-glucosaminyl-(1->3)-beta-D-galactosyl-(1->4)-beta-D-glucosyl-(1<->1')-N-acylsphing-4-enine + GDP + H(+) [RHEA:32175]
  a ganglioside GD1b + GDP-beta-L-fucose => a ganglioside Fuc-GD1b + GDP + H(+) [RHEA:48324]
  a ganglioside GM1 (d18:1(4E)) + GDP-beta-L-fucose => a ganglioside Fuc-GM1 (d18:1(4E)) + GDP + H(+) [RHEA:42040]
  a globoside GalGb4Cer (d18:1(4E)) + GDP-beta-L-fucose => a globoside Globo-H (d18:1(4E)) + GDP + H(+) [RHEA:42044]
  a lactoside III(4)-a-Fuc-Lc4Cer + GDP-beta-L-fucose => a lactoside IV(2),III(4)-a-[Fuc]2-Lc4Cer + GDP + H(+) [RHEA:62616]
  beta-D-galactosyl-(1->3)-N-acetyl-D-galactosamine + GDP-beta-L-fucose => alpha-L-fucosyl-(1->2)-beta-D-galactosyl-(1->3)-N-acetyl-D-galactosamine + GDP + H(+) [RHEA:62964] PMID:10814703
  Location: Golgi apparatus, Golgi stack membrane; Single-pass type II membrane protein
  Function: Catalyzes the transfer of L-fucose, from a guanosine diphosphate-beta-L-fucose, to the terminal galactose on both O- and N-linked glycans chains of cell surface glycoproteins and glycolipids and the resulting epitope regulates several processes such as cell-cell interaction including host-microbe interaction, cell surface expression and cell proliferation (PubMed:10814703). Preferentially fucosylates gangliosides GA1 and GM1 in the antrum, cecum and colon and in the female reproductive organs. Fucosylated host glycoproteins or glycolipids mediate interaction with intestinal microbiota influencing its composition (By similarity). Creates a soluble precursor oligosaccharide FuC-alpha ((1,2)Galbeta-) called the H antigen which is an essential substrate for the final step in the soluble ABO blood group antigen synthesis pathway (PubMed:20506485).
  Evidence for the pathway: by similarity
Member: 3-galactosyl-N-acetylglucosaminide 4-alpha-L-fucosyltransferase FUT3, gene FUT3, UniProt Q11126, EC 2.4.1.65, 2.4.1.152, 2.4.1.-
  a beta-D-galactosyl-(1->3)-N-acetyl-beta-D-glucosaminyl derivative + GDP-beta-L-fucose => a beta-D-galactosyl-(1->3)-[alpha-L-fucosyl-(1->4)]-N-acetyl-beta-D-glucosaminyl derivative + GDP + H(+) [RHEA:23628]
  an N-acetyl-alpha-neuraminyl-(2->3)-beta-D-galactosyl-(1->4)-N-acetyl-beta-D-glucosaminyl derivative + GDP-beta-L-fucose => an alpha-Neu5Ac-(2->3)-beta-D-Gal-(1->4)-[alpha-L-Fuc-(1->3)]-beta-D-GlcNAc derivative + GDP + H(+) [RHEA:56076]
  a beta-D-galactosyl-(1->4)-N-acetyl-beta-D-glucosaminyl derivative + GDP-beta-L-fucose => a beta-D-galactosyl-(1->4)-[alpha-L-fucosyl-(1->3)]-N-acetyl-beta-D-glucosaminyl derivative + GDP + H(+) [RHEA:14257]
  an alpha-Neu5Ac-(2->3)-beta-D-Gal-(1->4)-beta-D-GlcNAc-(1->3)-beta-D-Gal-(1->4)-[alpha-L-Fuc-(1->3)]-beta-D-GlcNAc derivative + GDP-beta-L-fucose => an alpha-Neu5Ac-(2->3)-beta-D-Gal-(1->4)-[alpha-L-Fuc-(1->3)]-beta-D-GlcNAc-(1->3)-beta-D-Gal-(1->4)-[alpha-L-Fuc-(1->3)]-beta-D-GlcNAc derivative + GDP + H(+) [RHEA:52864]
  Lc4Cer + GDP-beta-L-fucose => a lactoside III(4)-a-Fuc-Lc4Cer + GDP + H(+) [RHEA:48824]
  a beta-D-Gal-(1->3)-beta-D-GlcNAc-(1->3)-beta-D-Gal-(1->4)-beta-D-Glc-(1<->1')-Cer(d18:1(4E)) + GDP-beta-L-fucose => a III(4)-a-Fuc-Lc4Cer(d18:1(4E)) + GDP + H(+) [RHEA:48328]
  N-acetyl-alpha-neuraminosyl-(2->3)-beta-D-galactosyl-(1->3)-[N-acetyl-alpha-neuraminosyl-(2->6)]-N-acetyl-beta-D-glucosaminyl-(1->3)-beta-D-galactosyl-(1->4)-beta-D-glucosyl-(1<->1')-N-acyl-sphing-4-enine + GDP-beta-L-fucose => N-acetyl-alpha-neuraminosyl-(2->3)-beta-D-galactosyl-(1->3)-alpha-L-fucosyl-(1->4)-[N-acetyl-alpha-neuraminosyl-(2->6)-N-acetyl-beta-D-glucosaminyl-(1->3)]-beta-D-galactosyl-(1->4)-beta-D-glucosyl-(1<->1')-N-acyl-sphing-4-enine + GDP + H(+) [RHEA:47892]
  N-acetyl-alpha-neuraminosyl-(2->3)-beta-D-galactosyl-(1->3)-N-acetyl-beta-D-glucosaminyl-(1->3)-beta-D-galactosyl-(1->4)-beta-D-glucosyl-(1<->1')-N-acyl-sphing-4-enine + GDP-beta-L-fucose => N-acetyl-alpha-neuraminosyl-(2->3)-beta-D-galactosyl-(1->3)-alpha-L-fucosyl-(1->4)-[N-acetyl-beta-D-glucosaminyl-(1->3)]-beta-D-galactosyl-(1->4)-beta-D-glucosyl-(1<->1')-N-acyl-sphing-4-enine + GDP + H(+) [RHEA:47888]
  beta-D-galactosyl-(1->3)-N-acetyl-D-glucosamine + GDP-beta-L-fucose => beta-D-galactosyl-(1->3)-[alpha-L-fucosyl-(1->4)]-N-acetyl-D-glucosamine + GDP + H(+) [RHEA:62844]
  alpha-L-Fuc-(1->2)-beta-D-Gal-(1->3)-D-GlcNAc + GDP-beta-L-fucose => alpha-L-Fuc-(1->2)-beta-D-Gal-(1->3)-[alpha-L-Fuc-(1->4)]-D-GlcNAc + GDP + H(+) [RHEA:62896]
  alpha-L-Fuc-(1->2)-beta-D-Gal-(1->4)-D-GlcNAc + GDP-beta-L-fucose => alpha-L-Fuc-(1->2)-beta-D-Gal-(1->4)-[alpha-L-Fuc-(1->3)]-D-GlcNAc + GDP + H(+) [RHEA:62900]
  beta-D-galactosyl-(1->4)-N-acetyl-D-glucosamine + GDP-beta-L-fucose => beta-D-galactosyl-(1->4)-[alpha-L-fucosyl-(1->3)]-N-acetyl-D-glucosamine + GDP + H(+) [RHEA:62824]
  lactose + GDP-beta-L-fucose => beta-D-galactosyl-(1->4)-[alpha-L-fucosyl-(1->3)]-D-glucose + GDP + H(+) [RHEA:62888]
  an alpha-Neu5Ac-(2->3)-beta-D-Gal-(1->3)-D-GlcNAc derivative + GDP-beta-L-fucose => an alpha-Neu5Ac-(2->3)-beta-D-Gal-(1->3)-[alpha-L-Fuc-(1->4)]-beta-D-GlcNAc derivative + GDP + H(+) [RHEA:62904]
  Location: Golgi apparatus, Golgi stack membrane; Single-pass type II membrane protein
  Function: Catalyzes the transfer of L-fucose, from a guanosine diphosphate-beta-L-fucose, to both the subterminal N-acetyl glucosamine (GlcNAc) of type 1 chain (beta-D-Gal-(1->3)-beta-D-GlcNAc) glycolipids and oligosaccharides via an alpha(1,4) linkage, and the subterminal glucose (Glc) or GlcNAc of type 2 chain (beta-D-Gal-(1->4)-beta-D-GlcNAc) oligosaccharides via an alpha(1,3) linkage, independently of the presence of terminal alpha-L-fucosyl-(1,2) moieties on the terminal galactose of these acceptors and participates in the blood groups Lewis determination and expression of Lewis a (Le(a)), lewis b (Le(b)), Lewis x/SSEA-1 (Le(x)) and lewis y (Le(y)) antigens. Also catalyzes the transfer of L-fucose to subterminal GlcNAc of sialyl- and disialyl-lactotetraosylceramide to produce sialyl Lewis a (sLe(a)) and disialyl Lewis a via an alpha(1,4) linkage and therefore may regulate cell surface sialyl Lewis a expression and consequently regulates adhesive properties to E-selectin, cell proliferation and migration. Catalyzes the transfer of an L-fucose to 3'-sialyl-N-acetyllactosamine by an alpha(1,3) linkage, which allows the formation of sialyl-Lewis x structure and therefore may regulate the sialyl-Lewis x surface antigen expression and consequently adhesive properties to E-selectin. Prefers type 1 chain over type 2 acceptors. Type 1 tetrasaccharide is a better acceptor than type 1 disaccharide suggesting that a beta anomeric configuration of GlcNAc in the substrate is preferred. Lewis-positive (Le(+)) individuals have an active enzyme while Lewis-negative (Le(-)) individuals have an inactive enzyme.
  Evidence for the pathway: by similarity

Pathway: protein glycosylation (protein modification) in Bos taurus (Bovine). (part 1 of 2)
